Proctor2017- Role of microRNAs in osteoarthritis (Positive Feedback By Micro RNA) (BioModels BIOMD0000000862, file MODEL1610100000_url.xml)

Proctor2017- Role of microRNAs in osteoarthritis (Positive Feedback By Micro RNA)
This model is described in the article:
Computer simulation models as a tool to investigate the role of microRNAs in osteoarthritis.
Proctor CJ, Smith GR.
PLoS ONE 2017; 12(11): e0187568
Abstract:
The aim of this study was to show how computational models can be used to increase our understanding of the role of microRNAs in osteoarthritis (OA) using miR-140 as an example. Bioinformatics analysis and experimental results from the literature were used to create and calibrate models of gene regulatory networks in OA involving miR-140 along with key regulators such as NF-?B, SMAD3, and RUNX2. The individual models were created with the modelling standard, Systems Biology Markup Language, and integrated to examine the overall effect of miR-140 on cartilage homeostasis. Down-regulation of miR-140 may have either detrimental or protective effects for cartilage, indicating that the role of miR-140 is complex. Studies of individual networks in isolation may therefore lead to different conclusions. This indicated the need to combine the five chosen individual networks involving miR-140 into an integrated model. This model suggests that the overall effect of miR-140 is to change the response to an IL-1 stimulus from a prolonged increase in matrix degrading enzymes to a pulse-like response so that cartilage degradation is temporary. Our current model can easily be modified and extended as more experimental data become available about the role of miR-140 in OA. In addition, networks of other microRNAs that are important in OA could be incorporated. A fully integrated model could not only aid our understanding of the mechanisms of microRNAs in ageing cartilage but could also provide a useful tool to investigate the effect of potential interventions to prevent cartilage loss.


Species
- miR: initial 1000
- miR_gene: initial 2
- miR_gene_TF1: initial 0
- miR_gene_TF2: initial 0
- Signal: initial 0
- TF1: initial 0
- TF1_mRNA: initial 0
- TF2: initial 1000
- Sink: initial 0; fixed

Reactions
1. miR_gene_TF1_binding: miR_gene + TF1 => miR_gene_TF1
   rate = kbinTF1miRgene * miR_gene * TF1
2. miR_gene_TF1_release: miR_gene_TF1 => miR_gene + TF1
   rate = krelTF1miRgene * miR_gene_TF1
3. miR_gene_TF2_binding: miR_gene + TF2 => miR_gene_TF2
   rate = kbinTF2miRgene * miR_gene * TF2
4. miR_gene_TF2_release: miR_gene_TF2 => miR_gene + TF2
   rate = krelTF2miRgene * miR_gene_TF2
5. miR_synthesis: miR_gene_TF2 => miR_gene_TF2 + miR
   rate = ksynMiR * miR_gene_TF2
6. miR_degradation: miR => Sink
   rate = kdegMiR * miR
7. TF1_transcription: Signal => Signal + TF1_mRNA
   rate = ksynTF1mRNA * Signal
8. TF1_mRNA_degradation: TF1_mRNA => Sink
   rate = kdegTF1mRNA * TF1_mRNA
9. TF1_mRNA_degradation_via_miR: TF1_mRNA + miR => miR
   rate = kdegTF1mRNAbyMiR * TF1_mRNA * miR
10. TF1_translation: TF1_mRNA => TF1_mRNA + TF1
   rate = ksynTF1 * TF1_mRNA
11. TF1_degradation: TF1 => Sink
   rate = kdegTF1 * TF1

Parameters
kbinTF1miRgene = 0.002; kbinTF2miRgene = 0.0001; kdegMiR = 0.0004; kdegTF1 = 1e-05; kdegTF1mRNA = 0.0001; kdegTF1mRNAbyMiR = 1e-06; krelTF1miRgene = 0.001; krelTF2miRgene = 0.001; ksynMiR = 0.2; ksynTF1 = 0.0003; ksynTF1mRNA = 0.01

Events
- ActivateSignal: when time > 3600, set Signal = 100
- DeactivateSignal: when time > 7200, set Signal = 0